TGFB pathway signaling in MFS
Marfan syndrome: insights from animal models. Yuanyuan Jiang, et al. Front Genet. 2024;15(NA). PMC11743488, F1

TGF-β pathway signaling in MFS. FBN1 has a role in regulating TGF-β. (A) FBN1 binds to a large latent complex composed of LAP, LTBP and TGF-β and regulates the concentration of activated TGF-β in the matrix. Upon activation of the complex, TGF-β binds TGF-β receptors and signals. This signal can be transmitted from the cell membrane to the nucleus via Smad-dependent or Smad-independent pathways. (B) Mutations in FBN1 cause the release of large amounts of active TGF-β1 from the extracellular matrix, leading to over-activation of the TGF-β signaling pathway and accelerating the destruction of the extracellular matrix

Possible Homo sapiens genes, matched automatically to the figure's text: LAP, TGFBR1, LTB
